Data on one enzyme class from the literature (BRENDA) (part 2 of 12)
Reaction: protoheme + 3 [reduced NADPH-hemoprotein reductase] + 3 O2 = Biliverdin + Fe2+ + CO + 3 [oxidized NADPH-hemoprotein reductase] + 3 H2O
Inhibitors (-) in Rattus norvegicus: (+-)-1-(1H-imidazol-1-yl)-4-phenyl-2-butanol hydrochloride (IC50: 0.0062 mM) [Roman 2007]; (+-)-4-(4-bromophenyl)-1-(1H-imidazol-1-yl)-2-butanol hydrochloride (IC50: 0.00014 mM) [Roman 2007]; (+-)-4-(4-chlorophenyl)-1-(1H-imidazol-1-yl)-2-butanol hydrochloride (IC50: 0.0005 mM) [Roman 2007]; (+-)-4-(4-fluorophenyl)-1-(1H-imidazol-1-yl)-2-butanol hydrochloride (IC50: 0.0014 mM) [Roman 2007]; (+/-)-1-(1H-imidazol-1-yl)-4-(4-iodophenyl)-2-butanol hydrochloride [Roman 2007]; (+/-)-1-(1H-imidazol-1-yl)-4-phenyl-2-butanol hydrochloride [Roman 2007]; (+/-)-4-(4-bromophenyl)-1-(1H-imidazol-1-yl)-2-butanol hydrochloride [Roman 2007]; (+/-)-4-(4-chlorophenyl)-1-(1H-imidazol-1-yl)-2-butanol hydrochloride [Roman 2007]; 1-((2-(2-(4-bromophenyl)ethyl)-1,3-dioxolan-2-yl)methyl)-1H-imidazole hydrochloride (IC50: 0.0019 mM) [Roman 2007]; 1-((2-(2-(4-chlorophenyl)ethyl)-1,3-dioxolan-2-yl)methyl)-1H-imidazole hydrochloride (IC50: 0.0043 mM) [Roman 2007]; 1-((2-(2-(4-fluorophenyl)ethyl)-1,3-dioxolan-2-yl)methyl)-1H-imidazole hydrochloride (IC50: 0.0038 mM) [Roman 2007]; 1-((2-(2-(4-iodophenyl)ethyl)-1,3-dioxolan-2-yl)methyl)-1H-imidazole hydrochloride (IC50: 0.0037 mM) [Roman 2007]; 1-((2-(2-phenylethyl)-1,3-dioxolan-2-yl)methyl)-1H-imidazole hydrochloride (IC50: 0.0007 mM) [Roman 2007]; 1-(1H-imidazol-1-yl)-4-(4-iodophenyl)-2-butanone hydrochloride (IC50: 0.00011 mM) [Roman 2007]; 1-(1H-imidazol-1-yl)-4-phenyl-2-butanone hydrochloride (IC50: 0.004 mM) [Roman 2007]; 2-oxy-substituted 1-(1H-imidazol-1-yl)-4-phenylbutanes [Roman 2007]; 4-(4-bromophenyl)-1-(1H-imidazol-1-yl)-2-butanone hydrochloride (IC50: 0.0017 mM) [Roman 2007]; 4-(4-chlorophenyl)-1-(1H-imidazol-1-yl)-2-butanone hydrochloride (IC50: 0.0047 mM) [Roman 2007]; 4-(4-fluorophenyl)-1-(1H-imidazol-1-yl)-2-butanone hydrochloride (IC50: 0.0027 mM) [Roman 2007]; azalanstat (IC50: 0.0053 mM) [Roman 2007]; synthesis of a series of 2-oxy-substituted 1-(1H-imidazol-1-yl)-4-phenylbutanes comprising imidazole-ketones, imidazole-dioxolanes, and imidazole-alcohols substituted with halogens in the phenyl ring, evaluation of the inhibitory potency on heme oxygenase, overview [Roman 2007]; tinmesoporphyrin (competitive specific inhibitor) [Kawakami 2006]; (2R,4R)-2-[2-(4-chlorophenyl)ethyl]-2-[(1H-imidazol-1-yl)methyl]-4-methyl-1,3-dioxolane IC50: 0.0008 mM [Vlahakis 2006]; (2R,4S)-2-[2-(4-chlorophenyl)ethyl]-2-[(1H-imidazol-1-yl)-methyl]-4-methyl-1,3-dioxolane IC50: 0.0026 mM [Vlahakis 2006]; (2S,4R)-2-[2-(4-chlorophenyl)ethyl]-2-[(1H-imidazol-1-yl)-methyl]-4-methyl-1,3-dioxolane IC50: 0.02 mM [Vlahakis 2006]
Inhibitors (-) in Rattus norvegicus: (2S,4S)-2-[2-(4-chlorophenyl)ethyl]-2-[(1H-imidazol-1-yl)methyl]-4-methyl-1,3-dioxolane IC50: 0.012 mM [Vlahakis 2006]; 2-[2-(4-chlorophenyl)ethyl]-2-[(1H-imidazol-1-yl)methyl]-1,3-dioxolane IC50: 0.004 mM [Vlahakis 2006]; 2-[2-(4-chlorophenyl)ethyl]-2-[(1H-imidazol-1-yl)methyl]-1,3-dithiolane IC50: 0.0047 mM [Vlahakis 2006]; azalanstat IC50: 0.006 mM [Vlahakis 2006]; zinc protoporphyrin (ZnPP, supresses enzyme induction and inhibits HO-1, it also abolishes the anti-colitic effect of 5-aminosalicylic acid) [Horvath 2008]; tin protoporphyrin [Pae 2007, Sorrenti 2012]; tin protoporphyrin (SnPP) [Lin 2008b]; Sn-protoporphyrin IX (Sn-PPIX, inhibits the enzyme and reduces the activating effect of lipopolysaccharides) [Grion 2007]; EtOH combined with burn injury significantly increases neutrophil O2- production and p47phox and p67phox activation and decreases caspase-3 activity and apoptosis, accompanied with a decrease in neutrophil HO-1 levels, overview [Li 2008a]; Zn protoporphyrin [Aziz 2008]; Sn-protoporphyrin (SnPP-IX-mediated HO-1 inhibition markedly aggravates intrahepatic leukocyte-endothelial cell interaction with an almost 2fold increase of the number of adherent leukocytes when compared with solely CCl4-exposed livers) [Eipel 2007]; cobalt protoporphyrin (i.e. CoPP, significantly reduces the viability of glioma cells C6 in the absence of serum, fetal bovine serum or bovine serum albumin completely abolishes the cytotoxic effect, overview, N-acetyl-l-cysteine does not protect against cell death) [Chow 2008]; ferric protoporphyrin (i.e. FePP or hemin, significantly reduces the viability of glioma cells C6 in the absence of serum, fetal bovine serum or bovine serum albumin completely abolishes the cytotoxic effect, overview, N-acetyl-l-cysteine protects against cell death) [Chow 2008]; tin protoporphyrin (i.e. SnPP, does not affect the viability of glioma cells C6 in the absence of serum) [Chow 2008]; zinc protoporphyrin [Hsieh 2008, Nakao 2008]; (2R,4R)-2-[2-(4-chlorophenyl)ethyl]-2-[(1H-imidazol-1-yl)methyl]-4-(methoxymethyl)-1,3-dioxolane hydrochloride monohydrate (potent but non-selective inhibitor of HO-2) [Vlahakis 2009]; (2R,4R)-2-[2-(4-chlorophenyl)ethyl]-2-[(1H-imidazol-1-yl)methyl]-4-(phenoxymethyl)-1,3-dioxolane hydrochloride (potent but non-selective inhibitor of HO-2) [Vlahakis 2009]; (2R,4R)-2-[2-(4-chlorophenyl)ethyl]-2-[(1H-imidazol-1-yl)methyl]-4-[(1H-imidazol-1-yl)methyl]-1,3-dioxolane dihydrochloride dihydrate [Vlahakis 2009]
Inhibitors (-) in Rattus norvegicus: (2R,4R)-2-[2-(4-chlorophenyl)ethyl]-2-[(1H-imidazol-1-yl)methyl]-4-[(4-iodophenoxy)methyl]-1,3-dioxolane hydrochloride [Vlahakis 2009]; (2R,4R)-2-[2-(4-chlorophenyl)ethyl]-2-[(1H-imidazol-1-yl)methyl]-4-[(4-methoxyphenoxy)methyl]-1,3-dioxolane hydrochloride (moderately high potency and selectivity toward HO-1) [Vlahakis 2009]; (2R,4R)-2-[2-(4-chlorophenyl)ethyl]-4-(hydroxymethyl)-2-[(1H-imidazol-1-yl)methyl]-1,3-dioxolane hydrochloride [Vlahakis 2009]; (2R,4R)-2-[2-(4-chlorophenyl)ethyl]-4-[(4-cyanophenoxy)methyl]-2-[(1H-imidazol-1-yl)methyl]-1,3-dioxolane hydrochloride (potent but non-selective inhibitor of HO-2) [Vlahakis 2009]; (2R,4R)-2-[2-(4-chlorophenyl)ethyl]-4-[(4-fluorophenoxy)methyl]-2-[(1H-imidazol-1-yl)methyl]-1,3-dioxolane hydrochloride (potent but non-selective inhibitor of HO-2) [Vlahakis 2009]; (2R,4R)-2-[2-(4-chlorophenyl)ethyl]-4-[(4-hydroxyphenoxy)methyl]-2-[(1H-imidazol-1-yl)methyl]-1,3-dioxolane hydrochloride [Vlahakis 2009]; (2R,4R)-4-(aminomethyl)-2-[(1H-imidazol-1-yl)methyl]-2-[(2-phenyl)ethyl]-1,3-dioxolane dihydrochloride [Vlahakis 2009]; (2R,4R)-4-(azidomethyl)-2-[2-(4-chlorophenyl)ethyl]-2-[(1H-imidazol-1-yl)methyl]-1,3-dioxolane (moderately high potency and selectivity toward HO-1) [Vlahakis 2009]; (2R,4R)-4-[((4-adamantan-1-yl)phenoxy)methyl]-2-[2-(4-chlorophenyl)ethyl]-2-[(1H-imidazol-1-yl)methyl]-1,3-dioxolane hydrochloride [Vlahakis 2009]; (2R,4R)-4-[(4-aminophenoxy)methyl]-2-[2-(4-chlorophenyl)ethyl]-2-[(1H-imidazol-1-yl)methyl]-1,3-dioxolane dihydrochloride [Vlahakis 2009]; (2R,4R)-4-[(4-bromophenoxy)methyl]-2-[2-(4-chlorophenyl)ethyl]-2-[(1H-imidazol-1-yl)methyl]-1,3-dioxolane hydrochloride [Vlahakis 2009]; (2R,4R)-4-[(biphenyl-4-yloxy)methyl]-2-[2-(4-chlorophenyl)ethyl]-2-[(1H-imidazol-1-yl)methyl]-1,3-dioxolane hydrochloride (moderately high potency and selectivity toward HO-1) [Vlahakis 2009]; (2R,4S)-2-[2-(4-chlorophenyl)ethyl]-2-[(1H-imidazol-1-yl)methyl]-4-[((5-trifluoromethyl)pyridin-2-ylsulfanyl)methyl]-1,3-dioxolane hydrochloride [Vlahakis 2009]; (2R,4S)-2-[2-(4-chlorophenyl)ethyl]-2-[(1H-imidazol-1-yl)methyl]-4-[(4-methoxyphenylsulfanyl)methyl]-1,3-dioxolane hydrochloride (potent but non-selective inhibitor of HO-2) [Vlahakis 2009]; (2R,4S)-2-[2-(4-chlorophenyl)ethyl]-2-[(1H-imidazol-1-yl)methyl]-4-[(4-nitrophenylsulfanyl)methyl]-1,3-dioxolane hydrochloride [Vlahakis 2009]; (2R,4S)-2-[2-(4-chlorophenyl)ethyl]-2-[(1H-imidazol-1-yl)methyl]-4-[(methylthio)methyl]-1,3-dioxolane hydrochloride [Vlahakis 2009]
Inhibitors (-) in Rattus norvegicus: (2R,4S)-2-[2-(4-chlorophenyl)ethyl]-2-[(1H-imidazol-1-yl)methyl]-4-[(naphthalen-2-ylsulfanyl)methyl]-1,3-dioxolane hydrochloride (moderately high potency and selectivity toward HO-1) [Vlahakis 2009]; (2R,4S)-2-[2-(4-chlorophenyl)ethyl]-2-[(1H-imidazol-1-yl)methyl]-4-[(phenylsulfanyl)methyl]-1,3-dioxolane hydrochloride (moderately high potency and selectivity toward HO-1) [Vlahakis 2009]; (2R,4S)-2-[2-(4-chlorophenyl)ethyl]-2-[(1H-imidazol-1-yl)methyl]-4-[(pyridin-4-ylsulfanyl)methyl]-1,3-dioxolane dihydrochloride [Vlahakis 2009]; (2R,4S)-2-[2-(4-chlorophenyl)ethyl]-4-(fluoromethyl)-2-[(1H-imidazol-1-yl)methyl]-1,3-dioxolane hydrochloride (potent but non-selective inhibitor of HO-2) [Vlahakis 2009]; (2R,4S)-2-[2-(4-chlorophenyl)ethyl]-4-[(4-chlorophenylsulfanyl)methyl]-2-[(1H-imidazol-1-yl)methyl]-1,3-dioxolane hydrochloride [Vlahakis 2009]; (2R,4S)-2-[2-(4-chlorophenyl)ethyl]-4-[(4-fluorophenylsulfanyl)methyl]-2-[(1H-imidazol-1-yl)methyl]-1,3-dioxolane hydrochloride [Vlahakis 2009]; (2R,4S)-2-[2-(4-chlorophenyl)ethyl]-4-[(cyclohexylsulfanyl)methyl]-2-[(1H-imidazol-1-yl)methyl]-1,3-dioxolane hydrochloride (moderately high potency and selectivity toward HO-1) [Vlahakis 2009]; (2R,4S)-4-(chloromethyl)-2-[2-(4-chlorophenyl)ethyl]-2-[(1H-imidazol-1-yl)methyl]-1,3-dioxolane hydrochloride monohydrate (moderately high potency and selectivity toward HO-1) [Vlahakis 2009]; (2R,4S)-4-[(2-bromophenylsulfanyl)methyl]-2-[2-(4-chlorophenyl)ethyl]-2-[(1H-imidazol-1-yl)methyl]-1,3-dioxolane hydrochloride [Vlahakis 2009]; (2R,4S)-4-[(3-bromophenylsulfanyl)methyl]-2-[2-(4-chlorophenyl)ethyl]-2-[(1H-imidazol-1-yl)methyl]-1,3-dioxolane hydrochloride [Vlahakis 2009]; (2R,4S)-4-[(4-bromophenylsulfanyl)methyl]-2-[2-(4-chlorophenyl)ethyl]-2-[(1H-imidazol-1-yl)methyl]-1,3-dioxolane hydrochloride (potent but non-selective inhibitor of HO-2) [Vlahakis 2009]; (2-[2-(4-chlorophenyl)ethyl]-2-[1H-imidazol-1-yl)methyl]-1,3-dioxolane [Rahman 2010]; (2S, 4S)-2-[2-(4-chlorophenyl)ethyl]-2-[(1H-imidazol-1-yl)methyl]-4-[((4-aminophenyl)thio)methyl]-1,3-dioxolane (azalanstat, potent inhibitor of HO; azalanstat, potent inhibitor of HO) [Rahman 2010]; 1-(adamantan-1-yl)-2-(1H-imidazol-1-yl)ethanone [Rahman 2010]; ketoconazole [Rahman 2010]; azole-based, HO-1 inhibitors act in a non-competitive manner with respect to heme. These inhibitors bind to the distal side of heme in the heme-binding pocket with the imidazolyl group in the eastern region of the inhibitor serving as an anchor by coordinating with the heme iron. The western region of the respective inhibitors fits into a hydrophobic pocket that extends back towards the distal side of the heme-binding pocket. The inherent flexibility of the distal helix results in the opening up of the heme-binding pocket so as to accommodate the inhibitor [Rahman 2010]
Inhibitors (-) in Rattus norvegicus: tin mesoporphyrin [Nath 2010]; (R,S)-1-(1H-imidazol-1-yl)-4-phenyl-2-butanol [Roman 2010]; (R,S)-1-(4,5-diphenyl-1H-imidazol-1-yl)-4-phenyl-2-butanol [Roman 2010]; (R,S)-4-phenyl-1-(1H-1,2,3-triazol-1-yl)-2-butanol [Roman 2010]; (R,S)-4-phenyl-1-(1H-1,2,4-triazol-1-yl)-2-butanol [Roman 2010]; (R,S)-4-phenyl-1-(1H-tetrazol-1-yl)-2-butanol [Roman 2010]; (R,S)-4-phenyl-1-(2H-tetrazol-2-yl)-2-butanol [Roman 2010]; (R,S)-4-phenyl-1-(4-phenyl-1H-imidazol-1-yl)-2-butanol [Roman 2010]; 1-((2-(2-phenylethyl)-1,3-dioxolan-2-yl)methyl)-1H-1,2,3-triazole [Roman 2010]; 1-((2-(2-phenylethyl)-1,3-dioxolan-2-yl)methyl)-1H-1,2,4-triazole [Roman 2010]; 1-((2-(2-phenylethyl)-1,3-dioxolan-2-yl)methyl)-1H-tetrazole [Roman 2010]; 1-((2-phenylethyl)-1,3-dioxolan-2-yl)methyl-1H-imidazole [Roman 2010]; 1-((2-phenylethyl-1,3-dioxolan-2-yl)methyl)-4,5-diphenyl-1H-imidazole [Roman 2010]; 1-((2-phenylethyl-1,3-dioxolan-2-yl)methyl)-4-phenyl-1H-imidazole [Roman 2010]; 1-(1H-benzimidazol-1-yl)-4-phenyl-2-butanone [Roman 2010]; 1-(1H-benzotriazol-1-yl)-4-phenyl-2-butanone [Roman 2010]; 1-(1H-imidazol-1-yl)-4-phenyl-2-butanone [Roman 2010]; 1-(2-methyl-1H-imidazol-1-yl)-4-phenyl-2-butanone [Roman 2010]; 1-(2-methylsulfonyl-1H-imidazol-1-yl)-4-phenyl-2-butanone [Roman 2010]; 1-(2-methylthio-1H-imidazol-1-yl)-4-phenyl-2-butanone [Roman 2010]; 1-(2-nitro-1H-imidazol-1-yl)-4-phenyl-2-butanone [Roman 2010]; 1-(2H-benzotriazol-2-yl)-4-phenyl-2-butanone [Roman 2010]; 1-(3,5-dibromo-1H-1,2,4-triazol-1-yl)-4-phenyl-2-butanone [Roman 2010]; 1-(3,5-diphenyl-1H-1,2,4-triazol-1-yl)-4-phenyl-2-butanone [Roman 2010]; 1-(3-methylsulfonyl-1H-1,2,4-triazol-1-yl)-4-phenyl-2-butanone [Roman 2010]; 1-(3-methylthio-1H-1,2,4-triazol-1-yl)-4-phenyl-2-butanone [Roman 2010]; 1-(3-nitro-1H-1,2,4-triazol-1-yl)-4-phenyl-2-butanone [Roman 2010]; 1-(3-phenyl-1H-1,2,4-triazol-1-yl)-4-phenyl-2-butanone [Roman 2010]; 1-(4,5-dichloro-1H-imidazol-1-yl)-4-phenyl-2-butanone [Roman 2010]; 1-(4,5-dicyano-1H-imidazol-1-yl)-4-phenyl-2-butanone [Roman 2010]; 1-(4,5-diphenyl-1H-imidazol-1-yl)-4-phenyl-2-butanone [Roman 2010]; 1-(4-bromo-1H-imidazol-1-yl)-4-phenyl-2-butanone [Roman 2010]; 1-(4-nitro-1H-imidazol-1-yl)-4-phenyl-2-butanone [Roman 2010]; 1-(5-bromo-1H-imidazol-1-yl)-4-phenyl-2-butanone [Roman 2010]; 1-(5-methylsulfonyl-1H-1,2,4-triazol-1-yl)-4-phenyl-2-butanone [Roman 2010]; 1-(5-methylsulfonyl-1H-tetrazol-1-yl)-4-phenyl-2-butanone [Roman 2010]; 1-(5-methylsulfonyl-2H-tetrazol-2-yl)-4-phenyl-2-butanone [Roman 2010]
Inhibitors (-) in Rattus norvegicus: 1-(5-methylthio-1H-1,2,4-triazol-1-yl)-4-phenyl-2-butanone [Roman 2010]; 1-(5-methylthio-1H-tetrazol-1-yl)-4-phenyl-2-butanone [Roman 2010]; 1-(5-methylthio-2H-tetrazol-2-yl)-4-phenyl-2-butanone [Roman 2010]; 1-bromo-4-phenyl-2-butanone [Roman 2010]; 2-((2-(2-phenylethyl)-1,3-dioxolan-2-yl)methyl)-2H-1,2,3-triazole [Roman 2010]; 2-((2-(2-phenylethyl)-1,3-dioxolan-2-yl)methyl)-2H-tetrazole [Roman 2010]; 2-methylthio-1H-imidazole [Roman 2010]; 3,5-dibromo-1H-1,2,4-triazole [Roman 2010]; 3,5-diphenyl-1H-1,2,4-triazole [Roman 2010]; 3-phenyl-1H-1,2,4-triazole [Roman 2010]; 4-phenyl-1-(1H-1,2,3-triazol-1-yl)-2-butanone [Roman 2010]; 4-phenyl-1-(1H-1,2,4-triazol-1-yl)-2-butanone the inhibitor binds at the distal pocket through the coordination of heme iron by the N4 in the triazole mpiety, whereas the phenyl group is stabilized by hydrophobic interactions from residues within the binding pocket, binding structure, modelling, overview [Roman 2010]; 4-phenyl-1-(1H-pyrazol-1-yl)-2-butanone [Roman 2010]; 4-phenyl-1-(1H-tetrazol-1-yl)-2-butanone [Roman 2010]; 4-phenyl-1-(2-phenyl-1H-imidazol-1-yl)-2-butanone [Roman 2010]; 4-phenyl-1-(2H-1,2,3-triazol-2-yl)-2-butanone [Roman 2010]; 4-phenyl-1-(2H-tetrazol-2-yl)-2-butanone [Roman 2010]; 4-phenyl-1-(4-phenyl-1H-imidazol-1-yl)-2-butanone [Roman 2010]; 4-phenyl-1-(5-phenyl-1H-tetrazol-1-yl)-2-butanone [Roman 2010]; 4-phenyl-1-(5-phenyl-2H-tetrazol-2-yl)-2-butanone [Roman 2010]; azalanstat [Roman 2010, Sorrenti 2012]; dimethyl 1-(2-oxo-4-phenylbut-1-yl)-1H-imidazole-4,5-dicarboxylate [Roman 2010]; ethyl (1-(2-oxo-4-phenylbutyl)-1H-tetrazol-5-yl)acetate [Roman 2010]; ethyl (2-(2-oxo-4-phenylbutyl)-2H-tetrazol-5-yl)acetate [Roman 2010]; ethyl 1-(2-oxo-4-phenylbut-1-yl)-1H-imidazole-2-carboxylate [Roman 2010]; methyl 1-(2-oxo-4-phenylbut-1-yl)-1H-1,2,4-triazole-3-carboxylate [Roman 2010]; methyl 1-(2-oxo-4-phenylbut-1-yl)-1H-1,2,4-triazole-5-carboxylate [Roman 2010]; methyl 1-(2-oxo-4-phenylbut-1-yl)-1H-imidazole-4-carboxylate [Roman 2010]; methyl 1-(2-oxo-4-phenylbut-1-yl)-1H-imidazole-5-carboxylate [Roman 2010]; design and synthesis, and inhibitory potency of a series of 2-oxy-substituted 1-azolyl-4-phenylbutanes, inhibition of heme oxygenase-1 and heme oxygenase-2, overview [Roman 2010]; DTE (shows high-affinity binding, structure, overview) [Matsui 2010]; DTT (shows high-affinity binding, structure, overview. The noncoordinating thiol group of DTT is critical for its high affinity to the mammalian HO) [Matsui 2010]
Inhibitors (-) in Rattus norvegicus: development of HO-specific inhibitors targeting the critical distal hydrogen bonding network, e.g. thiol compounds, overview. Thiol binding significantly suppresses but does not completely interrupt the reduction of the ferric heme to the ferrous state. HO is inhibited thus at higher thiol concentration than expected from the dissociation equilibrium constants [Matsui 2010]; thioglycerol (binds with 10fold lower affinity than DTT, shows high affinity to the mammalian HO) [Matsui 2010]; 1-(2,3-dichlorobenzyl)-2-(pyrrolidin-1-ylmethyl)-1H-benzimidazole [Vlahakis 2013]; 1-(2,4-dichlorobenzyl)-2-(pyrrolidin-1-ylmethyl)-1H-benzimidazole [Vlahakis 2013]; 1-(2,5-dichlorobenzyl)-2-(pyrrolidin-1-ylmethyl)-1H-benzimidazole [Vlahakis 2013]; 1-(2,6-dichlorobenzyl)-2-(pyrrolidin-1-ylmethyl)-1H-benzimidazole [Vlahakis 2013]; 1-(2-bromobenzyl)-2-(pyrrolidin-1-ylmethyl)-1H-benzimidazole [Vlahakis 2013]; 1-(2-chlorobenzyl)-2-(pyrrolidin-1-ylmethyl)-1H-benzimidazole [Vlahakis 2013]; 1-(2-cyanobenzyl)-2-(pyrrolidin-1-ylmethyl)-1H-benzimidazole [Vlahakis 2013]; 1-(2-methylbenzyl)-2-(pyrrolidin-1-ylmethyl)-1H-benzimidazole [Vlahakis 2013]; 1-(2-nitrobenzyl)-2-(pyrrolidin-1-ylmethyl)-1H-benzimidazole [Vlahakis 2013]; 1-(2-phenoxyethyl)-2-(pyrrolidin-1-ylmethyl)-1H-benzimidazole [Vlahakis 2013]; 1-(2-phenylethyl)-2-(pyrrolidin-1-ylmethyl)-1H-benzimidazole [Vlahakis 2013]; 1-(2-phenylmethyl)-2-(pyrrolidin-1-ylmethyl)-1H-benzimidazole [Vlahakis 2013]; 1-(3,4-dichlorobenzyl)-2-(pyrrolidin-1-ylmethyl)-1H-benzimidazole [Vlahakis 2013]; 1-(3,5-dichlorobenzyl)-2-(pyrrolidin-1-ylmethyl)-1H-benzimidazole [Vlahakis 2013]; 1-(3-bromobenzyl)-2-(pyrrolidin-1-ylmethyl)-1H-benzimidazole [Vlahakis 2013]; 1-(3-chlorobenzyl)-2-(pyrrolidin-1-ylmethyl)-1H-benzimidazole [Vlahakis 2013]; 1-(3-cyanobenzyl)-2-(pyrrolidin-1-ylmethyl)-1H-benzimidazole [Vlahakis 2013]; 1-(3-methylbenzyl)-2-(pyrrolidin-1-ylmethyl)-1H-benzimidazole [Vlahakis 2013]; 1-(3-nitrobenzyl)-2-(pyrrolidin-1-ylmethyl)-1H-benzimidazole [Vlahakis 2013]; 1-(4-benzyloxybenzyl)-2-(pyrrolidin-1-ylmethyl)-1H-benzimidazole [Vlahakis 2013]; 1-(4-bromobenzyl)-2-(pyrrolidin-1-ylmethyl)-1H-benzimidazole [Vlahakis 2013]; 1-(4-chlorobenzyl)-2-(pyrrolidin-1-ylmethyl)-1H-benzimidazole [Vlahakis 2013]; 1-(4-cyanobenzyl)-2-(pyrrolidin-1-ylmethyl)-1H-benzimidazole [Vlahakis 2013]; 1-(4-fluorobenzyl)-2-(pyrrolidin-1-ylmethyl)-1H-benzimidazole [Vlahakis 2013]; 1-(4-iodobenzyl)-2-(pyrrolidin-1-ylmethyl)-1H-benzimidazole [Vlahakis 2013]
Inhibitors (-) in Rattus norvegicus: 1-(4-isopropylbenzyl)-2-(pyrrolidin-1-ylmethyl)-1H-benzimidazole [Vlahakis 2013]; 1-(4-methoxybenzyl)-2-(pyrrolidin-1-ylmethyl)-1H-benzimidazole [Vlahakis 2013]; 1-(4-methylbenzyl)-2-(pyrrolidin-1-ylmethyl)-1H-benzimidazole [Vlahakis 2013]; 1-(4-nitrobenzyl)-2-(pyrrolidin-1-ylmethyl)-1H-benzimidazole [Vlahakis 2013]; 1-(4-thiomethylbenzyl)-2-(pyrrolidin-1-ylmethyl)-1H-benzimidazole [Vlahakis 2013]; 1-(4-trifluoromethylbenzyl)-2-(pyrrolidin-1-ylmethyl)-1H-benzimidazole [Vlahakis 2013]; 1-(cyclohexylmethyl)-2-(pyrrolidin-1-ylmethyl)-1H-benzimidazole [Vlahakis 2013]; 1-(naphthalen-2-ylmethyl)-2-(pyrrolidin-1-ylmethyl)-1H-benzimidazole [Vlahakis 2013]; 1-benzhydryl-2-(pyrrolidin-1-ylmethyl)-1H-benzimidazole [Vlahakis 2013]; 1-n-propyl-2-(pyrrolidin-1-ylmethyl)-1H-benzimidazole [Vlahakis 2013]; 2-(pyrrolidin-1-ylmethyl)-1H-benzimidazole [Vlahakis 2013]; selective inhibition of heme oxygenase-2 activity by analogues of 1-(4-chlorobenzyl)-2-(pyrrolidin-1-ylmethyl)-1H-benzimidazole (clemizole), exploration of the effects of substituents at the N-1 position, overview. Many of the compounds are potent and highly selective for the constitutive HO-2 isozyme, but show substantially less inhibitory activity against the inducible HO-1 isozyme [Vlahakis 2013]; 1-(2-phenoxyethyl)-1H-imidazole [Sorrenti 2012]; 1-(4-bromophenyl)-2-(1H-imidazol-1-yl)ethanone [Sorrenti 2012]; 1-(4-bromophenyl)-2-[2-(1-methylethyl)-1H-imidazol-1-yl]ethanone [Sorrenti 2012]; 1-(adamantan-1-yl)-2-(1H-imidazol-1-yl)ethanone (i.e. ADB_901) [Sorrenti 2012]; 1-[4-(3-bromophenoxy)butyl]-1H-imidazole [Sorrenti 2012]; 1-[6-(4-bromophenoxy)exyl]-1H-imidazole [Sorrenti 2012]; 2-(1H-imidazol-1-yl)-1-(4-nitrophenyl)ethanol [Sorrenti 2012]; 4-phenyl-1-(1H-1,2,4-triazol-1-yl)butan-2-one [Sorrenti 2012]; synthesis and inhibitory potency on isozyme HO-1 of imidazole-based compounds, molecular docking and modelling, overview [Sorrenti 2012]; CO (the third reaction step is inhibited by CO) [Unno 2012]; 1-(4-bromobenzyl)-2-(1H-imidazol-1-yl)methyl-1H-benzimidazole [Kong 2015]; 1-(4-bromobenzyl)-2-(N-morpholinyl)methyl-1H-benzimidazole [Kong 2015]; 1-(4-bromobenzyl)-2-(norborn-2-yl)methyl-1H-benzimidazole [Kong 2015]; 1-(4-bromobenzyl)-2-cyclopentylmethyl-1H-benzimidazole [Kong 2015]; 1-(4-chlorobenzyl)-2-(1H-imidazol-1-yl)methyl-1H-benzimidazole [Kong 2015]; 1-(4-chlorobenzyl)-2-(2-norbornylmethyl)-1H-benzimidazole [Kong 2015]; 1-(4-chlorobenzyl)-2-(N-morpholinyl)methyl-1H-benzimidazole [Kong 2015]
Inhibitors (-) in Rattus norvegicus: 1-(4-chlorobenzyl)-2-cyclopentylmethyl-1H-benzimidazole [Kong 2015]; 1-(4-methylbenzyl)-2-(N-morpholinyl)methyl-1H-benzimidazole [Kong 2015]; 1-(4-methylbenzyl)-2-(norborn-2-yl)methyl-1H-benzimidazole [Kong 2015]; 1-(n-heptyl)-2-(norborn-2-yl)methyl-1H-benzimidazole [Kong 2015]; 1-(n-hexyl)-2-(norborn-2-yl)methyl-1H-benzimidazole [Kong 2015]; 1-benzyl-2-(1H-imidazol-1-yl)methyl-1H-benzimidazole [Kong 2015]; 1-benzyl-2-(N-morpholinyl)methyl-1H-benzimidazole [Kong 2015]; 1-benzyl-2-(norborn-2-yl)methyl-1H-benzimidazole [Kong 2015]; 1-benzyl-2-cyclohexylmethyl-1H-benzimidazole hydrochloride [Kong 2015]; 1-bromobenzyl-2-cyclohexylmethyl-1H-benzimidazole [Kong 2015]; 1-chlorobenzyl-2-cyclohexylmethyl-1H-benzimidazole [Kong 2015]; 2-(1-cyclopentylmethyl)-1-(n-decyl)-1H-benzimidazole [Kong 2015]; 2-(1-cyclopentylmethyl)-1-(n-heptyl)-1H-benzimidazole [Kong 2015]; 2-(1-cyclopentylmethyl)-1-(n-hexyl)-1H-benzimidazole [Kong 2015]; 2-(1-cyclopentylmethyl)-1-(n-octadecyl)-1H-benzimidazole [Kong 2015]; 2-(1H-imidazol-1-yl)methyl-1-(4-methylbenzyl)-1H-benzimidazole [Kong 2015]; 2-(1H-imidazol-1-yl)methyl-1H-benzimidazole [Kong 2015]; 2-(N-morpholinyl)methyl-1H-benzimidazole [Kong 2015]; 2-(norborn-2-yl)methyl-1H-benzimidazole [Kong 2015]; 2-cyclohexylmethyl-1-(4-methylbenzyl)-1H-benzimidazole [Kong 2015]; 2-cyclohexylmethyl-1-(n-decyl)-1H-benzimidazole [Kong 2015]; 2-cyclohexylmethyl-1-(n-heptyl)-1H-benzimidazole [Kong 2015]; 2-cyclohexylmethyl-1-(n-hexyl)-1H-benzimidazole [Kong 2015]; 2-cyclohexylmethyl-1H-benzimidazole [Kong 2015]; 2-cyclopentylmethyl-1-(4-methylbenzyl)-1H-benzimidazole [Kong 2015]; 2-cyclopentylmethyl-1H-benzimidazole [Kong 2015]
IC50 in Rattus norvegicus: 0.00006 mM for (+-)-1-(1H-imidazol-1-yl)-4-(4-iodophenyl)-2-butanol hydrochloride (IC50: 0.00006 mM) [Roman 2007]; 0.00011 mM for 1-(1H-imidazol-1-yl)-4-(4-iodophenyl)-2-butanone hydrochloride (IC50: 0.00011 mM) [Roman 2007]; 0.00014 mM for (+-)-4-(4-bromophenyl)-1-(1H-imidazol-1-yl)-2-butanol hydrochloride (IC50: 0.00014 mM) [Roman 2007]; 0.0005 mM for (+-)-4-(4-chlorophenyl)-1-(1H-imidazol-1-yl)-2-butanol hydrochloride (IC50: 0.0005 mM) [Roman 2007]; 0.0007 mM for 1-((2-(2-phenylethyl)-1,3-dioxolan-2-yl)methyl)-1H-imidazole hydrochloride (IC50: 0.0007 mM) [Roman 2007]; 0.0014 mM for (+-)-4-(4-fluorophenyl)-1-(1H-imidazol-1-yl)-2-butanol hydrochloride (IC50: 0.0014 mM) [Roman 2007]; 0.0017 mM for 4-(4-bromophenyl)-1-(1H-imidazol-1-yl)-2-butanone hydrochloride (IC50: 0.0017 mM) [Roman 2007]; 0.0019 mM for 1-((2-(2-(4-bromophenyl)ethyl)-1,3-dioxolan-2-yl)methyl)-1H-imidazole hydrochloride (IC50: 0.0019 mM) [Roman 2007]; 0.0027 mM for 4-(4-fluorophenyl)-1-(1H-imidazol-1-yl)-2-butanone hydrochloride (IC50: 0.0027 mM) [Roman 2007]; 0.0037 mM for 1-((2-(2-(4-iodophenyl)ethyl)-1,3-dioxolan-2-yl)methyl)-1H-imidazole hydrochloride (IC50: 0.0037 mM) [Roman 2007]; 0.0038 mM for 1-((2-(2-(4-fluorophenyl)ethyl)-1,3-dioxolan-2-yl)methyl)-1H-imidazole hydrochloride (IC50: 0.0038 mM) [Roman 2007]; 0.004 mM for 1-(1H-imidazol-1-yl)-4-phenyl-2-butanone hydrochloride (IC50: 0.004 mM) [Roman 2007]; 0.0043 mM for 1-((2-(2-(4-chlorophenyl)ethyl)-1,3-dioxolan-2-yl)methyl)-1H-imidazole hydrochloride (IC50: 0.0043 mM) [Roman 2007]; 0.0047 mM for 4-(4-chlorophenyl)-1-(1H-imidazol-1-yl)-2-butanone hydrochloride (IC50: 0.0047 mM) [Roman 2007]; 0.0053 mM for azalanstat (IC50: 0.0053 mM) [Roman 2007]; 0.0062 mM for (+-)-1-(1H-imidazol-1-yl)-4-phenyl-2-butanol hydrochloride (IC50: 0.0062 mM) [Roman 2007]; 0.06 mM for (+/-)-1-(1H-imidazol-1-yl)-4-(4-iodophenyl)-2-butanol hydrochloride (pH 7.4, 37°C, spleen isozyme HO-1) [Roman 2007]; 0.11 mM for 1-(1H-imidazol-1-yl)-4-(4-iodophenyl)-2-butanone hydrochloride (pH 7.4, 37°C, spleen isozyme HO-1) [Roman 2007]; 0.14 mM for (+/-)-4-(4-bromophenyl)-1-(1H-imidazol-1-yl)-2-butanol hydrochloride (pH 7.4, 37°C, spleen isozyme HO-1) [Roman 2007]; 0.5 mM for (+/-)-4-(4-chlorophenyl)-1-(1H-imidazol-1-yl)-2-butanol hydrochloride (pH 7.4, 37°C, spleen isozyme HO-1) [Roman 2007]; 0.7 mM for 1-((2-(2-phenylethyl)-1,3-dioxolan-2-yl)methyl)-1H-imidazole hydrochloride (pH 7.4, 37°C, spleen isozyme HO-1) [Roman 2007]; 1.4 mM for 1-((2-(2-(4-chlorophenyl)ethyl)-1,3-dioxolan-2-yl)methyl)-1H-imidazole hydrochloride (pH 7.4, 37°C, spleen isozyme HO-1) [Roman 2007]
IC50 in Rattus norvegicus: 1.7 mM for 4-(4-bromophenyl)-1-(1H-imidazol-1-yl)-2-butanone hydrochloride (pH 7.4, 37°C, spleen isozyme HO-1) [Roman 2007]; 1.8 mM for 1-(1H-imidazol-1-yl)-4-(4-iodophenyl)-2-butanone hydrochloride (pH 7.4, 37°C, brain isozyme HO-2) [Roman 2007]; 1.8 mM for (+/-)-1-(1H-imidazol-1-yl)-4-(4-iodophenyl)-2-butanol hydrochloride (pH 7.4, 37°C, brain isozyme HO-2) [Roman 2007]; 1.9 mM for 4-(4-fluorophenyl)-1-(1H-imidazol-1-yl)-2-butanone hydrochloride (pH 7.4, 37°C, brain isozyme HO-2) [Roman 2007]; 1.9 mM for 1-((2-(2-(4-bromophenyl)ethyl)-1,3-dioxolan-2-yl)methyl)-1H-imidazole hydrochloride (pH 7.4, 37°C, spleen isozyme HO-1) [Roman 2007]; 2.6 mM for (+/-)-4-(4-bromophenyl)-1-(1H-imidazol-1-yl)-2-butanol hydrochloride (pH 7.4, 37°C, brain isozyme HO-2) [Roman 2007]; 2.7 mM for 4-(4-fluorophenyl)-1-(1H-imidazol-1-yl)-2-butanone hydrochloride (pH 7.4, 37°C, spleen isozyme HO-1) [Roman 2007]; 3.7 mM for 1-((2-(2-(4-iodophenyl)ethyl)-1,3-dioxolan-2-yl)methyl)-1H-imidazole hydrochloride (pH 7.4, 37°C, spleen isozyme HO-1) [Roman 2007]; 3.8 mM for 1-((2-(2-(4-fluorophenyl)ethyl)-1,3-dioxolan-2-yl)methyl)-1H-imidazole hydrochloride (pH 7.4, 37°C, spleen isozyme HO-1) [Roman 2007]; 4 mM for (+/-)-4-(4-chlorophenyl)-1-(1H-imidazol-1-yl)-2-butanol hydrochloride (pH 7.4, 37°C, brain isozyme HO-2) [Roman 2007]; 4 mM for 1-(1H-imidazol-1-yl)-4-phenyl-2-butanone hydrochloride (pH 7.4, 37°C, spleen isozyme HO-1) [Roman 2007]; 4.3 mM for 1-((2-(2-(4-chlorophenyl)ethyl)-1,3-dioxolan-2-yl)methyl)-1H-imidazole hydrochloride (pH 7.4, 37°C, spleen isozyme HO-1) [Roman 2007]; 4.7 mM for 4-(4-chlorophenyl)-1-(1H-imidazol-1-yl)-2-butanone hydrochloride (pH 7.4, 37°C, spleen isozyme HO-1) [Roman 2007]; 5.3 mM for azalanstat (pH 7.4, 37°C, spleen isozyme HO-1) [Roman 2007]; 6.2 mM for (+/-)-1-(1H-imidazol-1-yl)-4-phenyl-2-butanol hydrochloride (pH 7.4, 37°C, spleen isozyme HO-1) [Roman 2007]; 9.5 mM for 4-(4-bromophenyl)-1-(1H-imidazol-1-yl)-2-butanone hydrochloride (pH 7.4, 37°C, brain isozyme HO-2) [Roman 2007]; 11.3 mM for 1-(1H-imidazol-1-yl)-4-phenyl-2-butanone hydrochloride (pH 7.4, 37°C, brain isozyme HO-2) [Roman 2007]; 16 mM for (+/-)-1-(1H-imidazol-1-yl)-4-phenyl-2-butanol hydrochloride (pH 7.4, 37°C, brain isozyme HO-2) [Roman 2007]; 17.9 mM for 1-((2-(2-(4-chlorophenyl)ethyl)-1,3-dioxolan-2-yl)methyl)-1H-imidazole hydrochloride (pH 7.4, 37°C, brain isozyme HO-2) [Roman 2007]; 24.5 mM for azalanstat (pH 7.4, 37°C, brain isozyme HO-2) [Roman 2007]; 43.1 mM for 4-(4-chlorophenyl)-1-(1H-imidazol-1-yl)-2-butanone hydrochloride (pH 7.4, 37°C, brain isozyme HO-2) [Roman 2007]
IC50 in Rattus norvegicus: 100 mM for 1-((2-(2-(4-chlorophenyl)ethyl)-1,3-dioxolan-2-yl)methyl)-1H-imidazole hydrochloride (above, pH 7.4, 37°C, brain isozyme HO-2) [Roman 2007]; 100 mM for 1-((2-(2-phenylethyl)-1,3-dioxolan-2-yl)methyl)-1H-imidazole hydrochloride (above, pH 7.4, 37°C, brain isozyme HO-2) [Roman 2007]; 100 mM for 1-((2-(2-(4-fluorophenyl)ethyl)-1,3-dioxolan-2-yl)methyl)-1H-imidazole hydrochloride (above, pH 7.4, 37°C, brain isozyme HO-2) [Roman 2007]; 100 mM for 1-((2-(2-(4-bromophenyl)ethyl)-1,3-dioxolan-2-yl)methyl)-1H-imidazole hydrochloride (above, pH 7.4, 37°C, brain isozyme HO-2) [Roman 2007]; 100 mM for 1-((2-(2-(4-iodophenyl)ethyl)-1,3-dioxolan-2-yl)methyl)-1H-imidazole hydrochloride (above, pH 7.4, 37°C, brain isozyme HO-2) [Roman 2007]; 0.00028 mM for (2R,4R)-2-[2-(4-chlorophenyl)ethyl]-4-[(4-fluorophenoxy)methyl]-2-[(1H-imidazol-1-yl)methyl]-1,3-dioxolane hydrochloride (HO-1) [Vlahakis 2009]; 0.0005 mM for (2R,4R)-2-[2-(4-chlorophenyl)ethyl]-4-[(4-fluorophenoxy)methyl]-2-[(1H-imidazol-1-yl)methyl]-1,3-dioxolane hydrochloride (HO-2) [Vlahakis 2009]; 0.00059 mM for (2R,4R)-2-[2-(4-chlorophenyl)ethyl]-2-[(1H-imidazol-1-yl)methyl]-4-(phenoxymethyl)-1,3-dioxolane hydrochloride (HO-1) [Vlahakis 2009]; 0.00067 mM for (2R,4R)-2-[2-(4-chlorophenyl)ethyl]-4-[(4-cyanophenoxy)methyl]-2-[(1H-imidazol-1-yl)methyl]-1,3-dioxolane hydrochloride (HO-1) [Vlahakis 2009]; 0.0007 mM for (2R,4S)-2-[2-(4-chlorophenyl)ethyl]-2-[(1H-imidazol-1-yl)methyl]-4-[(4-methoxyphenylsulfanyl)methyl]-1,3-dioxolane hydrochloride (HO-1) [Vlahakis 2009]; 0.0009 mM for (2R,4S)-2-[2-(4-chlorophenyl)ethyl]-2-[(1H-imidazol-1-yl)methyl]-4-[(naphthalen-2-ylsulfanyl)methyl]-1,3-dioxolane hydrochloride (HO-1) [Vlahakis 2009]; 0.00103 mM for (2R,4S)-2-[2-(4-chlorophenyl)ethyl]-2-[(1H-imidazol-1-yl)methyl]-4-[(phenylsulfanyl)methyl]-1,3-dioxolane hydrochloride (HO-1) [Vlahakis 2009]; 0.0012 mM for (2R,4S)-2-[2-(4-chlorophenyl)ethyl]-4-(fluoromethyl)-2-[(1H-imidazol-1-yl)methyl]-1,3-dioxolane hydrochloride (HO-1) [Vlahakis 2009]; 0.00133 mM for (2R,4R)-2-[2-(4-chlorophenyl)ethyl]-2-[(1H-imidazol-1-yl)methyl]-4-[(4-methoxyphenoxy)methyl]-1,3-dioxolane hydrochloride (HO-1) [Vlahakis 2009]; 0.0014 mM for (2R,4R)-4-[(4-aminophenoxy)methyl]-2-[2-(4-chlorophenyl)ethyl]-2-[(1H-imidazol-1-yl)methyl]-1,3-dioxolane dihydrochloride (HO-1) [Vlahakis 2009]; 0.0016 mM for (2R,4R)-2-[2-(4-chlorophenyl)ethyl]-2-[(1H-imidazol-1-yl)methyl]-4-(phenoxymethyl)-1,3-dioxolane hydrochloride (HO-2) [Vlahakis 2009]

Enzyme: EC 1.14.14.18: heme oxygenase (biliverdin-producing).

References:
[Roman 2007] Roman, G.; Riley, J.G.; Vlahakis, J.Z.; Kinobe, R.T.; Brien, J.F.; Nakatsu, K.; Szarek, W.A. Heme oxygenase inhibition by 2-oxy-substituted 1-(1H-imidazol-1-yl)-4-phenylbutanes: Effect of halogen substitution in the phenyl ring (2007), Bioorg. Med. Chem., 15, 3225-3234.
[Kawakami 2006] Kawakami, T.; Takahashi, T.; Shimizu, H.; Nakahira, K.; Takeuchi, M.; Katayama, H.; Yokoyama, M.; Morita, K.; Akagi, R.; Sassa, S. Highly liver-specific heme oxygenase-1 induction by interleukin-11 prevents carbon tetrachloride-induced hepatotoxicity (2006), Int. J. Mol. Med., 18, 537-546.
[Vlahakis 2006] Vlahakis, J.Z.; Kinobe, R.T.; Bowers, R.J.; Brien, J.F.; Nakatsu, K.; Szarek, W.A. Imidazole-dioxolane compounds as isozyme-selective heme oxygenase inhibitors (2006), J. Med. Chem., 49, 4437-4441.
[Horvath 2008] Horvath, K.; Varga, C.; Berko, A.; Posa, A.; Laszlo, F.; Whittle, B.J. The involvement of heme oxygenase-1 activity in the therapeutic actions of 5-aminosalicylic acid in rat colitis (2008), Eur. J. Pharmacol., 581, 315-323.
[Pae 2007] Pae, H.O.; Jeong, G.S.; Jeong, S.O.; Kim, H.S.; Kim, S.A.; Kim, Y.C.; Yoo, S.J.; Kim, H.D.; Chung, H.T. Roles of heme oxygenase-1 in curcumin-induced growth inhibition in rat smooth muscle cells (2007), Exp. Mol. Med., 39, 267-277.
[Lin 2008b] Lin, Q.S.; Weis, S.; Yang, G.; Zhuang, T.; Abate, A.; Dennery, P.A. Catalytic inactive heme oxygenase-1 protein regulates its own expression in oxidative stress (2008), Free Radic. Biol. Med., 44, 847-855.
[Grion 2007] Grion, N.; Repetto, E.M.; Pomeraniec, Y.; Calejman, C.M.; Astort, F.; Sanchez, R.; Pignataro, O.P.; Arias, P.; Cymeryng, C.B. Induction of nitric oxide synthase and heme oxygenase activities by endotoxin in the rat adrenal cortex: involvement of both signaling systems in the modulation of ACTH-dependent steroid production (2007), J. Endocrinol., 194, 11-20.
[Li 2008a] Li, X.; Schwacha, M.G.; Chaudry, I.H.; Choudhry, M.A. Heme oxygenase-1 protects against neutrophil-mediated intestinal damage by down-regulation of neutrophil p47phox and p67phox activity and O2-production in a two-hit model of alcohol intoxication and burn injury (2008), J. Immunol., 180, 6933-6940.
[Aziz 2008] Aziz, M.T.A.; Mostafa, T.; Atta, H.; Rashed, L.; Marzouk, S.A.; Obaia, E.M.; Sabry, D.; Hassouna, A.A.; El-Shehaby, A.M.; Aziz, A.T. The role of PDE5 inhibitors in heme oxygenase-cGMP relationship in rat cavernous tissues (2008), J. Sex Med., 5, 1636-1645.
[Eipel 2007] Eipel, C.; Eisold, M.; Schuett, H.; Vollmar, B. Inhibition of heme oxygenase-1 protects against tissue injury in carbon tetrachloride exposed livers (2007), J. Surg. Res., 139, 113-120.
[Chow 2008] Chow, J.M.; Huang, G.C.; Lin, H.Y.; Shen, S.C.; Yang, L.Y.; Chen, Y.C. Cytotoxic effects of metal protoporphyrins in glioblastoma cells: roles of albumin, reactive oxygen species, and heme oxygenase-1 (2008), Toxicol. Lett., 177, 97-107.
[Hsieh 2008] Hsieh, C.H.; Jeng, S.F.; Hsieh, M.W.; Chen, Y.C.; Rau, C.S.; Lu, T.H.; Chen, S.S. Statin-induced heme oxygenase-1 increases NF-kappaB activation and oxygen radical production in cultured neuronal cells exposed to lipopolysaccharide (2008), Toxicol. Sci., 102, 150-159.
[Vlahakis 2009] Vlahakis, J.Z.; Hum, M.; Rahman, M.N.; Jia, Z.; Nakatsu, K.; Szarek, W.A. Synthesis and evaluation of imidazole-dioxolane compounds as selective heme oxygenase inhibitors: effect of substituents at the 4-position of the dioxolane ring (2009), Bioorg. Med. Chem., 17, 2461-2475.
[Nakao 2008] Nakao, A.; Kaczorowski, D.J.; Sugimoto, R.; Billiar, T.R.; McCurry, K.R. Application of heme oxygenase-1, carbon monoxide and biliverdin for the prevention of intestinal ischemia/reperfusion injury (2008), J. Clin. Biochem. Nutr., 42, 78-88.
[Rahman 2010] Rahman, M.N.; Vlahakis, J.Z.; Roman, G.; Vukomanovic, D.; Szarek, W.A.; Nakatsu, K.; Jia, Z. Structural characterization of human heme oxygenase-1 in complex with azole-based inhibitors (2010), J. Inorg. Biochem., 104, 324-330.
[Nath 2010] Nath, K.A.; Hernandez, M.C.; Croatt, A.J.; Katusic, Z.S.; Juncos, L.A. Heme oxygenase activity as a determinant of the renal hemodynamic response to low-dose ANG II (2010), Am. J. Physiol. Regul. Integr. Comp. Physiol., 299, R1183-R1191.
[Roman 2010] Roman, G.; Rahman, M.; Vukomanovic, D.; Jia, Z.; Nakatsu, K.; Szarek, W. Heme oxygenase inhibition by 2-oxy-substituted 1-azolyl-4-phenylbutanes: effect of variation of the azole moiety. X-ray crystal structure of human heme oxygenase-1 in complex with 4-phenyl-1-(1H-1,2,4-triazol-1-yl)-2-butanone (2010), Chem. Biol. Drug Des., 75, 68-90.
[Matsui 2010] Matsui, T.; Iwasaki, M.; Sugiyama, R.; Unno, M.; Ikeda-Saito, M. Dioxygen activation for the self-degradation of heme: reaction mechanism and regulation of heme oxygenase (2010), Inorg. Chem., 49, 3602-3609.
[Vlahakis 2013] Vlahakis, J.Z.; Vukomanovic, D.; Nakatsu, K.; Szarek, W.A. Selective inhibition of heme oxygenase-2 activity by analogs of 1-(4-chlorobenzyl)-2-(pyrrolidin-1-ylmethyl)-1H-benzimidazole (clemizole): exploration of the effects of substituents at the N-1 position (2013), Bioorg. Med. Chem., 21, 6788-6795.
[Sorrenti 2012] Sorrenti, V.; Guccione, S.; Di Giacomo, C.; Modica, M.N.; Pittala, V.; Acquaviva, R.; Basile, L.; Pappalardo, M.; Salerno, L. Evaluation of imidazole-based compounds as heme oxygenase-1 inhibitors (2012), Chem. Biol. Drug Des., 80, 876-886.
[Unno 2012] Unno, M.; Matsui, T.; Ikeda-Saito, M. Crystallographic studies of heme oxygenase complexed with an unstable reaction intermediate, verdoheme (2012), J. Inorg. Biochem., 113, 102-109.
[Kong 2015] Kong, X.; Vukomanovic, D.; Nakatsu, K.; Szarek, W.A. Structure-activity relationships of 1,2-disubstituted benzimidazoles: selective inhibition of heme oxygenase-2 activity (2015), ChemMedChem, 10, 1435-1441.